alcaligin biosynthetic gene cluster from Bordetella pertussis Tohama I (MIBiG BGC0002464)

Organism: Bordetella pertussis Tohama I (NCBI taxon 257313)
Biosynthetic class: other
Locus: NZ_CP039022.1, positions 2597771-2608341. Evidence linking the locus to the compound: Knock-out studies
Annotation: completeness unknown, quality questionable.

Compounds
alcaligin: SMILES C1CN(C(=O)CCC(=O)NCC(CCN(C(=O)CCC(=O)NCC1O)O)O)O; database ids npatlas:NPA009792

Genes, in cluster order
alcA (EQ877_RS12490, WP_003814013.1; 461 aa, + strand): alcaligin biosynthesis hydroxylase AlcA. predicted role: biosynthetic, additional; EC 1.14.13.-
alcB (EQ877_RS12495, WP_003814014.1; 201 aa, + strand): alcaligin biosynthesis acetyltransferase AlcB. predicted role: biosynthetic, additional
alcC (EQ877_RS12500, WP_010930939.1; 618 aa, + strand): alcaligin biosynthesis protein AlcC. predicted role: biosynthetic; domains IucA_IucC
alcD (EQ877_RS12505, WP_003814016.1; 266 aa, + strand): alcaligin biosynthesis protein AlcD
alcE (EQ877_RS12510, WP_005013753.1; 397 aa, + strand): alcaligin biosynthesis hydroxylase AlcE
alcR (EQ877_RS12515, WP_003814017.1; 324 aa, + strand): alcaligin siderophore biosynthesis transcriptional regulator AlcR. predicted role: regulatory
bcr (EQ877_RS12520, WP_010930940.1; 407 aa, + strand): alcaligin export MFS transporter Bcr. predicted role: transport
fauA (EQ877_RS12525, WP_010930941.1; 734 aa, + strand): TonB-dependent alcaligin siderophore receptor FauA. predicted role: transport

References: PMID 10498707, doi:10.1128/JB.181.19.5958-5966.1999